Molybdopterin biosynthesis in Clostridium perfringens (strain ATCC 13124 / DSM 756 / JCM 1290 / NCIMB 6125 / NCTC 8237 / Type A)

Class: Cofactor biosynthesis

Member: GTP 3',8-cyclase, gene moaA (CPF_2045), UniProt Q0TPG6, EC 4.1.99.22
  GTP + AH2 + S-adenosyl-L-methionine = (8S)-3',8-cyclo-7,8-dihydroguanosine 5'-triphosphate + 5'-deoxyadenosine + L-methionine + A + H(+) [RHEA:49576]
  Cofactors: [4Fe-4S] cluster
  Evidence for the pathway: by sequence model
Member: Cyclic pyranopterin monophosphate synthase, gene moaC (CPF_2340), UniProt Q0TNM7, EC 4.6.1.17
  (8S)-3',8-cyclo-7,8-dihydroguanosine 5'-triphosphate = cyclic pyranopterin phosphate + diphosphate [RHEA:49580]
  Evidence for the pathway: by sequence model
